# bamC, BamABCDE complex OM biogenesis lipoprotein (Escherichia coli K-12)

Lipid-related gene in the LIPID MAPS Proteome Database (LMP007718). Gene ID 946954. UniProt P0A903.

Synonyms: ECK2473; JW2462; dapX; nlpB
Summary: RpoE regulon. [More information is available at EcoGene: EG10658]. NlpB is a putative lipoprotein as determined by sequence analysis. [More information is available at EcoCyc: EG10658].